Pathway: nitric oxide reduction
Organism: Salmonella paratyphi C (strain RKS4594)

Class: Nitrogen metabolism

Member: Anaerobic nitric oxide reductase transcription regulator NorR, gene norR (SPC_2880), UniProt C0PWN2
  Function: Required for the expression of anaerobic nitric oxide (NO) reductase, acts as a transcriptional activator for at least the norVW operon. Activation also requires sigma-54.
  Evidence for the pathway: by sequence model
Member: Nitric oxide reductase FlRd-NAD(+) reductase, gene norW (SPC_2882), UniProt C0PWN3, EC 1.18.1.-
  2 reduced [nitric oxide reductase rubredoxin domain] + NAD(+) + H(+) = 2 oxidized [nitric oxide reductase rubredoxin domain] + NADH [RHEA:42960]
  Cofactors: FAD
  Location: Cytoplasm
  Evidence for the pathway: by sequence model
